EC 3.5.1.2: glutaminase (BRENDA) (part 10 of 10)
Reaction: L-glutamine + H2O = L-glutamate + NH3

Names used:
- AnsB; Helicobacter pylori [Maggi 2015]
- AoGls; Aspergillus oryzae [Masuo 2005, Masuo 2004]
- GA; Homo sapiens, Rattus norvegicus [Castell 2004, Baglietto-Vargas 2004, Perez-Gomez 2005, Marquez 2006]
- GAB (GLS2-isoform); Homo sapiens [Lee 2014]
- GAC; Homo sapiens, Rattus norvegicus, Mus musculus [Marquez 2006, Kita 2009, Cassago 2012, Katt 2012]
- GAC (GLS1-isoform); Homo sapiens [Lee 2014]
- GAC (c-type glutaminase); Mus musculus [Thomas 2013]
- GAC (splice variant of GLS1); Homo sapiens [DeLaBarre 2011]
- GahB; Aspergillus sojae [Ito 2013]
- GLA (liver glutaminase); Mus musculus [Thomas 2013]
- GLNase; Rattus norvegicus [Kaufmann 2008]
- GLS; Homo sapiens, Pseudomonas nitroreducens, Mus musculus [Buschdorf 2006, Pu 2013, Thomas 2013, Shukla 2012]
- GLS1; Homo sapiens [DeLaBarre 2011, Cassago 2012, Lee 2014, Thangavelu 2014]
- GLS2; Homo sapiens [Hu 2010, Suzuki 2010, DeLaBarre 2011, Cassago 2012, Lee 2014]
- GlsA; Bacillus licheniformis [Sinsuwan 2012]
- glutaminase; Pseudomonas chlororaphis subsp. aurantiaca, Rattus norvegicus, Escherichia coli, Bacillus subtilis, Anabaena sp., Mus sp., Homo sapiens, Synechocystis sp. PCC 6803 [Lebedeva 1995, Kaufmann 2008, Brown 2008, Zhou 2008a, Pais 2008, Gao 2009, Zhou 2008b]
- glutaminase (two isoforms: GAC, KGA); Homo sapiens [Erdmann 2009]
- glutaminase 1; Homo sapiens [DeLaBarre 2011]
- glutaminase 2; Homo sapiens [Hu 2010, DeLaBarre 2011]
- glutaminase A; Micrococcus luteus, Rhizobium etli, Pseudomonas aeruginosa [Chantawannakul 2003, Huerta-Saquero 2004, Soda 1972]
- glutaminase B; Pseudomonas aeruginosa [Soda 1972]
- glutaminase C; Homo sapiens, Mus musculus [Cassago 2012, Katt 2012]
- glutaminase C (a splicing variant of the kidney-type glutaminase and has the enzyme activity of the phosphate-activated glutaminase); Homo sapiens [Kita 2009]
- glutaminase K; Homo sapiens, Rattus norvegicus [Perez-Gomez 2005, Marquez 2006]
- glutaminase L; Homo sapiens, Rattus norvegicus [Olalla 2001, Perez-Gomez 2005, Marquez 2006]
- glutaminase-1; Homo sapiens [Lee 2014]
- glutaminase-2; Homo sapiens [Lee 2014]
- glutaminase-B; Homo sapiens [Lee 2014]
- glutamine amidohydrolase; Penicillium palitans, Aspergillus sojae [Ali 2009, Ito 2013]
- glutamine deamidating enzyme; Penicillium palitans [Ali 2009]
- K-glutaminase; Homo sapiens [Buschdorf 2006]
- KAG; Homo sapiens, Rattus norvegicus [Marquez 2006]
- KGA; Rattus norvegicus, Homo sapiens [Kenny 2003, Baglietto-Vargas 2004, Perez-Gomez 2005, Buschdorf 2006, Cassago 2012, Thangavelu 2012, Shukla 2012]
- KGA (GLS1-isoform); Homo sapiens [Lee 2014]
- KGA (isoform); Homo sapiens [Thangavelu 2014]
- KGA (kidney-type glutaminase); Mus musculus [Thomas 2013]
- kidney-type glutaminase; Rattus norvegicus, Homo sapiens [Baglietto-Vargas 2004, Perez-Gomez 2005, Buschdorf 2006, Robinson 2007, Cassago 2012, Thangavelu 2012, Shukla 2012, Thangavelu 2014]
- kidney-type-glutaminase; Rattus norvegicus [Kenny 2003]
- L-glutaminase; Streptomyces rimosus, Bacillus sp. (in: Bacteria), Bacillus cereus, Trichoderma reesei, Alcaligenes faecalis, Bacillus amyloliquefaciens [Sivakumar 2006, Kumar 2012, Singh 2013, Karahan 2014, Pandian 2015, Ye 2013]
- L-glutamine amidohydrolase; Sporosarcina pasteurii, Pseudomonas aeruginosa, Bacillus cereus, Trichoderma reesei, Bacillus amyloliquefaciens [Klein 2002, Soda 1972, Singh 2013, Karahan 2014, Ye 2013]
- LAG; Homo sapiens, Rattus norvegicus [Marquez 2006]
- LGA; Rattus norvegicus, Homo sapiens [Baglietto-Vargas 2004, Perez-Gomez 2005, Cassago 2012]
- liver-type glitaminase; Homo sapiens [Cassago 2012]
- liver-type glutaminase; Rattus norvegicus, Homo sapiens [Baglietto-Vargas 2004, Perez-Gomez 2005]
- Mglu; Micrococcus luteus [Yoshimune 2010]
- Micrococcus glutaminase Mglu; Micrococcus luteus [Yoshimune 2010]
- Micrococcus luteus K-3-type glutaminase; Aspergillus oryzae [Masuo 2004]
- Micrococcus luteus K-3-type glutaminase (only from strain RIB40, not from strain MA-27-IM); Aspergillus oryzae [Masuo 2005]
- mitochondrial glutaminase; Homo sapiens [Roberg 2010]
- N-PAG; Homo sapiens [Roberg 2010]
- neuroblastoma glutaminase; Homo sapiens [Roberg 2010]
- neuroblastoma PAG; Homo sapiens [Roberg 2010]
- Nit 2; Mus musculus [Jaisson 2009]
- nitrilase 2; Mus musculus [Jaisson 2009]
- omega-amidase; Mus musculus [Jaisson 2009]
- PAG; Homo sapiens [Olalla 2001, Romero-Gomez 2004, Romero-Gomez 2005, Kita 2009]
- PDX2; Arabidopsis thaliana [Tambasco-Studart 2007]
- phosphate activated glutaminase; Sporosarcina pasteurii [Klein 2002]
- phosphate-activated glutaminase; Homo sapiens, Rattus norvegicus, Felis catus [Olalla 2001, Romero-Gomez 2004, Romero-Gomez 2005, Marquez 2006, Fisher 2007, Romero-Gomez 2006, Roberg 2010, Suzuki 2010, Kita 2009]
- phosphate-activated L-glutamine amidohydrolase; Sporosarcina pasteurii [Klein 2002]
- salt-tolerant glutaminase; Micrococcus luteus, Stenotrophomonas maltophilia [Yoshimune 2006, Yoshimune 2004, Wakayama 2005, Yoshimune 2010]
- YaaE; Bacillus subtilis [Bauer 2004]

References:
[Chantawannakul 2003] Chantawannakul, P.; Yoshimune, K.; Shirakihara, Y.; Shiratori, A.; Wakayama, M.; Moriguchi, M. Crystallization and preliminary X-ray crystallographic studies of salt-tolerant glutaminase from Micrococcus luteus K-3 (2003), Acta Crystallogr. Sect. D, 59, 566-568.
[Huerta-Saquero 2004] Huerta-Saquero, A.; Calderon-Flores, A.; Diaz-Villasenor, A.; Du Pont, G.; Duran, S. Regulation of transcription and activity of Rhizobium etli glutaminase A (2004), Biochim. Biophys. Acta, 1673, 201-207.
[Olalla 2001] Olalla, L.; Aledo, J.C.; Bannenberg, G.; Marquez, J. The C-terminus of human glutaminase L mediates association with PDZ domain-containing proteins (2001), FEBS Lett., 488, 116-122.
[Klein 2002] Klein, M.; Kaltwasser, H.; Jahns, T. Isolation of a novel, phosphate-activated glutaminase from Bacillus pasteurii (2002), FEMS Microbiol. Lett., 206, 63-67.
[Castell 2004] Castell, L.; Vance, C.; Abbott, R.; Marquez, J.; Eggleton, P. Granule localization of glutaminase in human neutrophils and the consequence of glutamine utilization for neutrophil activity (2004), J. Biol. Chem., 279, 13305-13310.
[Bauer 2004] Bauer, J.A.; Bennett, E.M.; Begley, T.P.; Ealick, S.E. Three-dimensional structure of YaaE from Bacillus subtilis, a glutaminase implicated in pyridoxal-5'-phosphate biosynthesis (2004), J. Biol. Chem., 279, 2704-2711.
[Kenny 2003] Kenny, J.; Bao, Y.; Hamm, B.; Taylor, L.; Toth, A.; Wagers, B.; Curthoys, N.P. Bacterial expression, purification, and characterization of rat kidney-type mitochondrial glutaminase (2003), Protein Expr. Purif., 31, 140-148.
[Soda 1972] Soda, K.; Oshima, M.; Yamamoto, T. Purification and properties of isozymes of glutaminase from Pseudomonas aeruginosa (1972), Biochem. Biophys. Res. Commun., 46, 1278-1284.
[Lebedeva 1995] Lebedeva, Z.I.; Berezov, T.T. Molecular and catalytic properties of bacterial glutamin-(asparagin-)ase (1995), Vestn. Akad. Med. Nauk SSSR, 2, 57-61.
[Yoshimune 2006] Yoshimune, K.; Shirakihara, Y.; Shiratori, A.; Wakayama, M.; Chantawannakul, P.; Moriguchi, M. Crystal structure of a major fragment of the salt-tolerant glutaminase from Micrococcus luteus K-3 (2006), Biochem. Biophys. Res. Commun., 346, 1118-1124.
[Baglietto-Vargas 2004] Baglietto-Vargas, D.; Lopez-Tellez, J.F.; Moreno-Gonzalez, I.; Gutierrez, A.; Aledo, J.C. Segregation of two glutaminase isoforms in islets of Langerhans (2004), Biochem. J., 381, 483-487.
[Perez-Gomez 2005] Perez-Gomez, C.; Campos-Sandoval, J.A.; Alonso, F.J.; Segura, J.A.; Manzanares, E.; Ruiz-Sanchez, P.; Gonzalez, M.E.; Marquez, J.; Mates, J.M. Co-expression of glutaminase K and L isoenzymes in human tumour cells (2005), Biochem. J., 386, 535-542.
[Yoshimune 2004] Yoshimune, K.; Yamashita, R.; Masuo, N.; Wakayama, M.; Moriguchi, M. Digestion by serine proteases enhances salt tolerance of glutaminase in the marine bacterium Micrococcus luteus K-3 (2004), Extremophiles, 8, 441-446.
[Sivakumar 2006] Sivakumar, K.; Sahu, M.K.; Manivel, P.R.; Kannan, L. Optimum conditions for L-glutaminase production by actinomycete strain isolated from estuarine fish, Chanos chanos (Forskal, 1775) (2006), Indian J. Exp. Biol., 44, 256-258.
[Masuo 2005] Masuo, N.; Yoshimune, K.; Ito, K.; Matsushima, K.; Koyama, Y.; Moriguchi, M. Micrococcus luteus K-3-type glutaminase from Aspergillus oryzae RIB40 is salt-tolerant (2005), J. Biosci. Bioeng., 100, 576-578.
[Buschdorf 2006] Buschdorf, J.P.; Li Chew, L.; Zhang, B.; Cao, Q.; Liang, F.Y.; Liou, Y.C.; Zhou, Y.T.; Low, B.C. Brain-specific BNIP-2-homology protein Caytaxin relocalises glutaminase to neurite terminals and reduces glutamate levels (2006), J. Cell Sci., 119, 3337-3350.
[Romero-Gomez 2004] Romero-Gomez, M.; Ramos-Guerrero, R.; Grande, L.; de Teran, L.C.; Corpas, R.; Camacho, I.; Bautista, J.D. Intestinal glutaminase activity is increased in liver cirrhosis and correlates with minimal hepatic encephalopathy (2004), J. Hepatol., 41, 49-54.
[Wakayama 2005] Wakayama, M.; Yamagata, T.; Kamemura, A.; Bootim, N.; Yano, S.; Tachiki, T.; Yoshimune, K.; Moriguchi, M. Characterization of salt-tolerant glutaminase from Stenotrophomonas maltophilia NYW-81 and its application in Japanese soy sauce fermentation (2005), J. Ind. Microbiol. Biotechnol., 32, 383-390.
[Romero-Gomez 2005] Romero-Gomez, M. Role of phosphate-activated glutaminase in the pathogenesis of hepatic encephalopathy (2005), Metab. Brain Dis., 20, 319-325.
[Marquez 2006] Marquez, J.; de la Oliva, A.R.; Mates, J.M.; Segura, J.A.; Alonso, F.J. Glutaminase: a multifaceted protein not only involved in generating glutamate (2006), Neurochem. Int., 48, 465-471.
[Masuo 2004] Masuo, N.; Ito, K.; Yoshimune, K.; Hoshino, M.; Matsushima, K.; Koyama, Y.; Moriguchi, M. Molecular cloning, overexpression, and purification of Micrococcus luteus K-3-type glutaminase from Aspergillus oryzae RIB40 (2004), Protein Expr. Purif., 38, 272-278.
[Fisher 2007] Fisher, R.S. Co-localization of glutamic acid decarboxylase and phosphate-activated glutaminase in neurons of lateral reticular nucleus in feline thalamus (2007), Neurochem. Res., 32, 177-186.
[Robinson 2007] Robinson, M.M.; McBryant, S.J.; Tsukamoto, T.; Rojas, C.; Ferraris, D.V.; Hamilton, S.K.; Hansen, J.C.; Curthoys, N.P. Novel mechanism of inhibition of rat kidney-type glutaminase by bis-2-(5-phenylacetamido-1,2,4-thiadiazol-2-yl)ethyl sulfide (BPTES) (2007), Biochem. J., 406, 407-414.
[Tambasco-Studart 2007] Tambasco-Studart, M.; Tews, I.; Amrhein, N.; Fitzpatrick, T.B. Functional analysis of PDX2 from Arabidopsis, a glutaminase involved in vitamin B6 biosynthesis (2007), Plant Physiol., 144, 915-925.
[Romero-Gomez 2006] Romero-Gomez, M.; Jover, M.; Diaz-Gomez, D.; de Teran, L.C.; Rodrigo, R.; Camacho, I.; Echevarria, M.; Felipo, V.; Bautista, J.D. Phosphate-activated glutaminase activity is enhanced in brain, intestine and kidneys of rats following portacaval anastomosis (2006), World J. Gastroenterol., 12, 2406-2411.
[Kaufmann 2008] Kaufmann, Y.; Todorova, V.K.; Luo, S.; Klimberg, V.S. Glutamine affects glutathione recycling enzymes in a DMBA-induced breast cancer model (2008), Nutr. Cancer, 60, 518-525.
[Brown 2008] Brown, G.; Singer, A.; Proudfoot, M.; Skarina, T.; Kim, Y.; Chang, C.; Dementieva, I.; Kuznetsova, E.; Gonzalez, C.F.; Joachimiak, A.; Savchenko, A.; Yakunin, A.F. Functional and structural characterization of four glutaminases from Escherichia coli and Bacillus subtilis (2008), Biochemistry, 47, 5724-5735.
[Zhou 2008a] Zhou, J.X.; Zhou, J.; Yang, H.M.; Chen, M.; Huang, F. Characterization of two glutaminases from the filamentous cyanobacterium Anabaena sp. PCC 7120 (2008), FEMS Microbiol. Lett., 289, 241-249.
[Erdmann 2009] Erdmann, N.; Tian, C.; Huang, Y.; Zhao, J.; Herek, S.; Curthoys, N.; Zheng, J. In vitro glutaminase regulation and mechanisms of glutamate generation in HIV-1-infected macrophage (2009), J. Neurochem., 109, 551-561.
[Pais 2008] Pais, T.F.; Figueiredo, C.; Peixoto, R.; Braz, M.H.; Chatterjee, S. Necrotic neurons enhance microglial neurotoxicity through induction of glutaminase by a MyD88-dependent pathway (2008), J. Neuroinflammation, 5, 43.
[Gao 2009] Gao, P.; Tchernyshyov, I.; Chang, T.C.; Lee, Y.S.; Kita, K.; Ochi, T.; Zeller, K.I.; De Marzo, A.M.; Van Eyk, J.E.; Mendell, J.T.; Dang, C.V. c-Myc suppression of miR-23a/b enhances mitochondrial glutaminase expression and glutamine metabolism (2009), Nature, 458, 762-765.
[Zhou 2008b] Zhou, J.; Zhou, J.; Yang, H.; Yan, C.; Huang, F. Characterization of a sodium-regulated glutaminase from cyanobacterium Synechocystis sp. PCC 6803 (2008), Sci. China C Life Sci., 51, 1066-1075.
[Jaisson 2009] Jaisson, S.; Veiga-da-Cunha, M.; Van Schaftingen, E. Molecular identification of omega-amidase, the enzyme that is functionally coupled with glutamine transaminases, as the putative tumor suppressor Nit2 (2009), Biochimie, 91, 1066-1071.
[Yoshimune 2010] Yoshimune, K.; Shirakihara, Y.; Wakayama, M.; Yumoto, I. Crystal structure of salt-tolerant glutaminase from Micrococcus luteus K-3 in the presence and absence of its product L-glutamate and its activator Tris (2010), FEBS J., 277, 738-748.
[Roberg 2010] Roberg, B.A.; Torgner, I.A.; Kvamme, E. Kinetics of a novel isoform of phosphate activated glutaminase (PAG) in SH-SY5Y neuroblastoma cells (2010), Neurochem. Res., 35, 875-880.
[Ali 2009] Ali, T.; Ali, N.; Mohamed, L. Glutamine amidohydrolase from Penicillium politans NRC 510 (2009), Pol. J. Food Nutr. Sci., 59, 211-217.
[Hu 2010] Hu, W.; Zhang, C.; Wu, R.; Sun, Y.; Levine, A.; Feng, Z. Glutaminase 2, a novel p53 target gene regulating energy metabolism and antioxidant function (2010), Proc. Natl. Acad. Sci. USA, 107, 7455-7460.
[Suzuki 2010] Suzuki, S.; Tanaka, T.; Poyurovsky, M.V.; Nagano, H.; Mayama, T.; Ohkubo, S.; Lokshin, M.; Hosokawa, H.; Nakayama, T.; Suzuki, Y.; Sugano, S.; Sato, E.; Nagao, T.; Yokote, K.; Tatsuno, I.; Prives, C. Phosphate-activated glutaminase (GLS2), a p53-inducible regulator of glutamine metabolism and reactive oxygen species (2010), Proc. Natl. Acad. Sci. USA, 107, 7461-7466.
[Kita 2009] Kita, K.; Sato, M.; Suzuki, T.; Ochi, T. Structure-effect relationship in the down-regulation of glutaminase in cultured human cells by phenylarsenic compounds (2009), Toxicology, 258, 157-163.
[Kumar 2012] Kumar, L.; Singh, B.; Adhikari, D.K.; Mukherjee, J.; Ghosh, D. A temperature and salt-tolerant L-glutaminase from Gangotri region of uttarakhand himalaya: enzyme purification and characterization (2012), Appl. Biochem. Biotechnol., 166, 1723-1735.
[DeLaBarre 2011] DeLaBarre, B.; Gross, S.; Fang, C.; Gao, Y.; Jha, A.; Jiang, F.; Song J, J.; Wei, W.; Hurov, J.B. Full-length human glutaminase in complex with an allosteric inhibitor (2011), Biochemistry, 50, 10764-10770.
[Cassago 2012] Cassago, A.; Ferreira, A.P.; Ferreira, I.M.; Fornezari, C.; Gomes, E.R.; Greene, K.S.; Pereira, H.M.; Garratt, R.C.; Dias, S.M.; Ambrosio, A.L. Mitochondrial localization and structure-based phosphate activation mechanism of glutaminase C with implications for cancer metabolism (2012), Proc. Natl. Acad. Sci. USA, 109, 1092-1097.
[Thangavelu 2012] Thangavelu, K.; Pan, C.Q.; Karlberg, T.; Balaji, G.; Uttamchandani, M.; Suresh, V.; Schueler, H.; Low, B.C.; Sivaraman, J. Structural basis for the allosteric inhibitory mechanism of human kidney-type glutaminase (KGA) and its regulation by Raf-Mek-Erk signaling in cancer cell metabolism (2012), Proc. Natl. Acad. Sci. USA, 109, 7705-7710.
[Sinsuwan 2012] Sinsuwan, S.; Yongsawatdigul, J.; Chumseng, S.; Yamabhai, M. Efficient expression and purification of recombinant glutaminase from Bacillus licheniformis (GlsA) in Escherichia coli (2012), Protein Expr. Purif., 83, 52-58.
[Singh 2013] Singh, P.; Banik, R.M. Biochemical characterization and antitumor study of L-glutaminase from Bacillus cereus MTCC 1305 (2013), Appl. Biochem. Biotechnol., 171, 522-531.
[Ito 2013] Ito, K.; Hanya, Y.; Koyama, Y. Purification and characterization of a glutaminase enzyme accounting for the majority of glutaminase activity in Aspergillus sojae under solid-state culture (2013), Appl. Microbiol. Biotechnol., 97, 8581-8590.
[Karahan 2014] Karahan, M.; Karakus, E.; Buelbuel, D.; Ataci, N. Immobilization of glutaminase enzyme from Hypocria jecorina on polyacrylic acid: preparation and biochemical characterization (2014), Artif. Cells Nanomed. Biotechnol., 42, 262-267.
[Pu 2013] Pu, H.; Wang, Q.; Zhu, F.; Cao, X.; Xin, Y.; Luo, L.; Yin, Z. Cloning, expression of glutaminase from Pseudomonas nitroreducens and application to theanine synthesis (2013), Biocatal. Biotransform., 31, 1-7.
[Thomas 2013] Thomas, A.G.; Rojas, C.; Tanega, C.; Shen, M.; Simeonov, A.; Boxer, M.B.; Auld, D.S.; Ferraris, D.V.; Tsukamoto, T.; Slusher, B.S. Kinetic characterization of ebselen, chelerythrine and apomorphine as glutaminase inhibitors (2013), Biochem. Biophys. Res. Commun., 438, 243-248.
[Pandian 2015] Pandian, S.; Deepak, V.; Sivasubramaniam, S.; Nellaiah, H.; Sundar, K. Optimization and purification of anticancer enzyme L-glutaminase from Alcaligenes faecalis KLU102 (2015), Biologia, 69, 1644-1651.
[Ye 2013] Ye, M.; Liu, X.; Zhao, L. Production of a novel salt-tolerant L-glutaminase from Bacillus amyloliquefaciens using agro-industrial residues and its application in chinese soy sauce fermentation (2013), Biotechnology, 12, 25-35.
[Shukla 2012] Shukla, K.; Ferraris, D.V.; Thomas, A.G.; Stathis, M.; Duvall, B.; Delahanty, G.; Alt, J.; Rais, R.; Rojas, C.; Gao, P.; Xiang, Y.; Dang, C.V.; Slusher, B.S.; Tsukamoto, T. Design, synthesis, and pharmacological evaluation of bis-2-(5-phenylacetamido-1,2,4-thiadiazol-2-yl)ethyl sulfide (BPTES) analogs as glutaminase inhibitors (2012), J. Med. Chem., 55, 10551-10563.
[Katt 2012] Katt, W.P.; Ramachandran, S.; Erickson, J.W.; Cerione, R.A. Dibenzophenanthridines as inhibitors of glutaminase C and cancer cell proliferation (2012), Mol. Cancer Ther., 11, 1269-1278.
[Lee 2014] Lee, Y.Z.; Yang, C.W.; Chang, H.Y.; Hsu, H.Y.; Chen, I.S.; Chang, H.S.; Lee, C.H.; Lee, J.C.; Kumar, C.R.; Qiu, Y.Q.; Chao, Y.S.; Lee, S.J. Discovery of selective inhibitors of glutaminase-2, which inhibit mTORC1, activate autophagy and inhibit proliferation in cancer cells (2014), Oncotarget, 5, 6087-6101.
[Thangavelu 2014] Thangavelu, K.; Chong, Q.Y.; Low, B.C.; Sivaraman, J. Structural basis for the active site inhibition mechanism of human kidney-type glutaminase (KGA) (2014), Sci. Rep., 4, 3827.
[Maggi 2015] Maggi, M.; Chiarelli, L.R.; Valentini, G.; Scotti, C. Engineering of Helicobacter pylori L-asparaginase characterization of two functionally distinct groups of mutants (2015), PLoS ONE, 10, e0117025 .